One subsystem of OptFlux repository model iMG746, a genome-scale metabolic model of an organism that the file does not name: 26 reactions and 126 genes.

1. acetate kinase, EC 2.7.2.1, 2.7.2.15
   Acetate + ATP <=> Acetyl-phosphate + ADP  (cytoplasm)
   Genes: Mbar_A1820

2. phosphotransacetylase, EC 2.3.1.8
   Acetyl-CoA + Phosphate <=> Acetyl-phosphate + Coenzyme-A  (cytoplasm)
   Genes: Mbar_A1821

3. carbon monoxide dehydrogenase acetyl CoA synthase
   Acetyl-CoA + 2 ferredoxin-oxidized-24Fe-4S + H2O + tetrahydrosarcinapterin <=> CO2 + Coenzyme-A + 2 ferredoxin-reduced-24Fe-4S + 2 H + N5-methyl-tetrahydrosarcinapterin  (cytoplasm)
   Genes: (Mbar_A0204 or Mbar_A0434) and (Mbar_A0203 or Mbar_A0433) and (Mbar_A0202 or Mbar_A0432) and (Mbar_A0200 or Mbar_A0430) and (Mbar_A0199 or Mbar_A0429) and (Mbar_A3525 or Mbar_A3717) and Mbar_A3526

4. Ech Hydrogenase
   2 ferredoxin-reduced-24Fe-4S [cytoplasm] + 4 H [cytoplasm] <=> 2 ferredoxin-oxidized-24Fe-4S [cytoplasm] + H2 [cytoplasm] + 2 H [extracellular]
   Genes: Mbar_A0152 and Mbar_A0151 and (Mbar_A0150 or Mbar_A2455) and Mbar_A0149 and Mbar_A0148 and Mbar_A0147

5. carbon monoxide dehydrogenase acetyl CoA synthase 2
   Carbon-monoxide + 2 ferredoxin-oxidized-24Fe-4S + H2O => CO2 + 2 ferredoxin-reduced-24Fe-4S + 2 H  (cytoplasm)
   Genes: (Mbar_A0204 or Mbar_A0434) and (Mbar_A0203 or Mbar_A0433) and (Mbar_A0202 or Mbar_A0432) and (Mbar_A0200 or Mbar_A0430) and (Mbar_A0199 or Mbar_A0429) and (Mbar_A3525 or Mbar_A3717) and Mbar_A3526

6. formylmethanofuran dehydrogenase b
   CO2 + 2 ferredoxin-reduced-24Fe-4S + H + methanofuran-b <=> 2 ferredoxin-oxidized-24Fe-4S + formylmethanofuran-b + H2O  (cytoplasm)
   Genes: Mbar_A1287 and Mbar_A1288 and Mbar_A1289 and Mbar_A1290 and Mbar_A1291 and Mbar_A1292 and Mbar_A2923 and (Mbar_A2922 or Mbar_A1763 or Mbar_A1560) and Mbar_A1762 and Mbar_A2588 and Mbar_A2921 and Mbar_A0795

7. formylmethanofuranH4SPT N formyltransferase b
   formylmethanofuran-b + tetrahydrosarcinapterin + H <=> formyltetrahydrosarcinapterin + methanofuran-b  (cytoplasm)
   Genes: Mbar_A0980

8. Methenyl H4SPt cyclohydrolase
   formyltetrahydrosarcinapterin + H <=> H2O + methenyl-tetrahydrosarcinapterin  (cytoplasm)
   Genes: Mbar_A2233

9. coenzyme F420 dependent N 5 N 10 methenyltetrahydrosarcinapterin dehydrogenase
   coenzyme-ferredoxin-420-2-reduced + methenyl-tetrahydrosarcinapterin <=> coenzyme-ferredoxin-420-2-oxidized + 2 H + N5-N10-methylene-5-6-7-8-tetrahydrosarcinapterin  (cytoplasm)
   Genes: Mbar_A1095

10. coenzyme F420 dependent N 5 N 10 methenyltetrahydrosarcinapterin reductase
   coenzyme-ferredoxin-420-2-reduced + N5-N10-methylene-5-6-7-8-tetrahydrosarcinapterin <=> coenzyme-ferredoxin-420-2-oxidized + H + N5-methyl-tetrahydrosarcinapterin  (cytoplasm)
   Genes: Mbar_A0254

11. F420 Reducing Hydrogenase
   coenzyme-ferredoxin-420-2-reduced <=> coenzyme-ferredoxin-420-2-oxidized + H2 + H  (cytoplasm)
   Genes: Mbar_A0452 and Mbar_A0449 and Mbar_A0451 and Mbar_A0450

12. Cytosolic Heterodisulphide reductase
   coenzyme-ferredoxin-420-2-oxidized + 4 ferredoxin-reduced-24Fe-4S + 5 H + heterodisulfide => coenzyme-b + coenzyme-m + coenzyme-ferredoxin-420-2-reduced + 4 ferredoxin-oxidized-24Fe-4S  (cytoplasm)
   Genes: (Mbar_A1952 or Mbar_A2589) and (Mbar_A1954 or Mbar_A0639) and (Mbar_A1953 or Mbar_A0640) and Mbar_A2588

13. Methyl coenzyme M reductase
   coenzyme-b + methylcoenzyme-m => methane + heterodisulfide  (cytoplasm)
   Genes: Mbar_A0893 and Mbar_A0894 and Mbar_A0895 and Mbar_A0896 and Mbar_A0897

14. Heterodisulphide reductase
   2 H [cytoplasm] + heterodisulfide [cytoplasm] + methanophenazine-reduced [cytoplasm] => coenzyme-b [cytoplasm] + coenzyme-m [cytoplasm] + 2 H [extracellular] + methanophenazine-oxidized [cytoplasm]
   Genes: Mbar_A1599 and Mbar_A1598

15. Methylthiol: coenzyme M methyltransferase
   coenzyme-b + coenzyme-m + Dimethyl-sulfide => methane + Methanethiol + heterodisulfide  (cytoplasm)
   Genes: Mbar_A3585 and Mbar_A3584

16. Co-methyl-Co-5-hydroxybenzimidazolylcob(I)amide: coenzyme M methyltransferase
   coenzyme-m + Co-Methyl-Co-5-hydroxybenzimidazolylcobamide => H + methylcoenzyme-m + 5-Hydroxybenzimidazolylcob(I)amide reduced coblat  (cytoplasm)
   Genes: (Mbar_A1054 or Mbar_A3639) or (Mbar_A0841 or Mbar_A1688) or (Mbar_A1258 or Mbar_A0410 or Mbar_A1713 or Mbar_A2073) or Mbar_A3585

17. Trimethylamine methyltransferase, EC 2.1.1.247, 2.1.1.250
   H + trimethylamine + 5-Hydroxybenzimidazolylcob(I)amide reduced coblat => dimethylamine + Co-Methyl-Co-5-hydroxybenzimidazolylcobamide  (cytoplasm)
   Genes: ((Mbar_A1054 or Mbar_A3639) and Mbar_A1502 and Mbar_A1503) or ((Mbar_A0841 or Mbar_A1688) and Mbar_A1502 and Mbar_A1503)

18. Dimethylamine methyltransferase, EC 2.1.1.247, 2.1.1.249
   dimethylamine + H + 5-Hydroxybenzimidazolylcob(I)amide reduced coblat => monomethylamine + Co-Methyl-Co-5-hydroxybenzimidazolylcobamide  (cytoplasm)
   Genes: (Mbar_A0841 or Mbar_A1688) and (Mbar_A1506 or Mbar_A3605) and (Mbar_A1501 or Mbar_A3604)

19. Methyl-H4SPT: coenzyme M methyltransferase
   H [cytoplasm] + N5-methyl-tetrahydrosarcinapterin [cytoplasm] + 2 Sodium [cytoplasm] + 5-Hydroxybenzimidazolylcob(I)amide reduced coblat [cytoplasm] <=> tetrahydrosarcinapterin [cytoplasm] + 2 Sodium [extracellular] + Co-Methyl-Co-5-hydroxybenzimidazolylcobamide [cytoplasm]
   Genes: (Mbar_A1258 or Mbar_A0410 or Mbar_A1713 or Mbar_A2073) and Mbar_A1259 and Mbar_A1260 and Mbar_A1261 and Mbar_A1262 and Mbar_A1257 and Mbar_A1256 and (Mbar_A1255 or Mbar_A2072)

20. N5,N10-methylene-5,6,7,8-tetrahydromethanopterin synthesis (formaldehyde)
   Formaldehyde + tetrahydrosarcinapterin => H2O + N5-N10-methylene-5-6-7-8-tetrahydrosarcinapterin  (cytoplasm)
   Genes: Mbar_A2060

21. Monomethylamine methyltransferase, EC 2.1.1.247, 2.1.1.248
   H + monomethylamine + 5-Hydroxybenzimidazolylcob(I)amide reduced coblat => Ammonium + Co-Methyl-Co-5-hydroxybenzimidazolylcobamide  (cytoplasm)
   Genes: (Mbar_A0841 or Mbar_A1688) and (Mbar_A0843 or Mbar_A0846 or Mbar_A3633) and (Mbar_A0842 or Mbar_A0845 or Mbar_A3634)

22. methanol:5-hydroxybenzimidazolylcobamide Co-methyltransferase, EC 2.1.1.246, 2.1.1.90
   H + Methanol + 5-Hydroxybenzimidazolylcob(I)amide reduced coblat => H2O + Co-Methyl-Co-5-hydroxybenzimidazolylcobamide  (cytoplasm)
   Genes: (Mbar_A0741 or Mbar_A1064 or Mbar_A3638) and (Mbar_A0740 or Mbar_A1063 or Mbar_A3637) and (Mbar_A1054 or Mbar_A3639)

23. F420 Deydrogenase
   coenzyme-ferredoxin-420-2-reduced [cytoplasm] + H [cytoplasm] + methanophenazine-oxidized [cytoplasm] => coenzyme-ferredoxin-420-2-oxidized [cytoplasm] + 2 H [extracellular] + methanophenazine-reduced [cytoplasm]
   Genes: Mbar_A3412 and Mbar_A3411 and Mbar_A3410 and Mbar_A3409 and Mbar_A0255 and Mbar_A3408 and Mbar_A3407 and (Mbar_A3406 and Mbar_A3405) and Mbar_A3404 and Mbar_A3403 and Mbar_A3402 and Mbar_A3401 and Mbar_A3400

24. F420 nonreducing Hydrogenase
   H2 [extracellular] + 2 H [cytoplasm] + methanophenazine-oxidized [cytoplasm] <=> 2 H [extracellular] + methanophenazine-reduced [cytoplasm]
   Genes: (Mbar_A1839 or Mbar_A1845) and (Mbar_A1841 or Mbar_A1847) and (Mbar_A1840 or Mbar_A1846)

25. ATP synthase four protons for one ATP, EC 3.6.3.14
   ADP [cytoplasm] + 4 H [extracellular] + Phosphate [cytoplasm] <=> ATP [cytoplasm] + H2O [cytoplasm] + 3 H [cytoplasm]
   Genes: Mbar_A0384 and Mbar_A0385 and Mbar_A0389 and (Mbar_A0391 or Mbar_A0379) and Mbar_A0386 and (Mbar_A0378 or Mbar_A0390) and Mbar_A0387 and Mbar_A0392 and Mbar_A0388

26. alcohol dehydrogenase (methanol)
   Methanol + Nicotinamide-adenine-dinucleotide-phosphate <=> Formaldehyde + H + Nicotinamide-adenine-dinucleotide-phosphate--reduced  (cytoplasm)
   Genes: Mbar_A0771

Genes: Mbar_A1820, Mbar_A0384, Mbar_A0385, Mbar_A0389, Mbar_A0391, Mbar_A0379, Mbar_A0386, Mbar_A0378, Mbar_A0390, Mbar_A0387, Mbar_A0392, Mbar_A0388, Mbar_A0204, Mbar_A0434, Mbar_A0203, Mbar_A0433, Mbar_A0202, Mbar_A0432, Mbar_A0200, Mbar_A0430, Mbar_A0199, Mbar_A0429, Mbar_A3525, Mbar_A3717, Mbar_A3526, Mbar_A0152, Mbar_A0151, Mbar_A0150, Mbar_A2455, Mbar_A0149, Mbar_A0148, Mbar_A0147, Mbar_A3412, Mbar_A3411, Mbar_A3410, Mbar_A3409, Mbar_A0255, Mbar_A3408, Mbar_A3407, Mbar_A3406, Mbar_A3405, Mbar_A3404, Mbar_A3403, Mbar_A3402, Mbar_A3401, Mbar_A3400, Mbar_A1095, Mbar_A0254, Mbar_A1839, Mbar_A1845, Mbar_A1841, Mbar_A1847, Mbar_A1840, Mbar_A1846, Mbar_A0452, Mbar_A0449, Mbar_A0451, Mbar_A0450, Mbar_A1287, Mbar_A1288, Mbar_A1289, Mbar_A1290, Mbar_A1291, Mbar_A1292, Mbar_A2923, Mbar_A2922, Mbar_A1763, Mbar_A1560, Mbar_A1762, Mbar_A2588, Mbar_A2921, Mbar_A0795, Mbar_A0980, Mbar_A1599, Mbar_A1598, Mbar_A0893, Mbar_A0894, Mbar_A0895, Mbar_A0896, Mbar_A0897, Mbar_A2233, Mbar_A1821, Mbar_A0771, Mbar_A1054, Mbar_A3639, Mbar_A1502, Mbar_A1503, Mbar_A0841, Mbar_A1688, Mbar_A1506, Mbar_A3605, Mbar_A1501, Mbar_A3604, Mbar_A0843, Mbar_A0846, Mbar_A3633, Mbar_A0842, Mbar_A0845, Mbar_A3634, Mbar_A3585, Mbar_A3584, Mbar_A1258, Mbar_A0410, Mbar_A1713, Mbar_A2073, Mbar_A1259, Mbar_A1260, Mbar_A1261, Mbar_A1262, Mbar_A1257, Mbar_A1256, Mbar_A1255, Mbar_A2072, Mbar_A0741, Mbar_A1064, Mbar_A3638, Mbar_A0740, Mbar_A1063, Mbar_A3637, Mbar_A2060, Mbar_A1952, Mbar_A2589, Mbar_A1954, Mbar_A0639, Mbar_A1953, Mbar_A0640

Subsystem: Methanogenesis